Pathway figure: Schematic summary of Sphingosine 1 Phosphate (S1P)/S1PR (G-protein-coupled receptor) agonist and antagonist signalling
Paper: Targeting the SphK-S1P-SIPR Pathway as a Potential Therapeutic Approach for COVID-19. Eileen M McGowan, et al. Int J Mol Sci. 2020 Oct;21(19):7189. PMC7583882, F1
Automatic matches of the figure's words to Homo sapiens gene names (unchecked): SPHK2, SPHK1, RHO

Caption: Schematic summary of Sphingosine 1 Phosphate (S1P)/S1PR (G-protein-coupled receptor) agonist and antagonist signalling. There are five S1PR (G-protein-coupled receptors) differentially expressed depending on cell type. Diversity of intracellular signalling is dependent on the differential targeting and binding of S1P to the S1P receptors, which results in internalisation of the S1P receptor and Gi-mediated downstream activation of effector pathways. S1P agonists and antagonists (described in ) bind to cognate transmembrane S1PRs on the cell and are designed to block or activate S1PR action. S1P antagonists are depicted with the symbol. Adapted from [,].
